MNXR183032: reaction in the MetaNetX namespace

Reaction: a globoside Gb4Cer (d18:1(4E)) + N-acetyl-alpha-D-galactosamine = IV3GalNAca-Gb4Cer + H2O
Not balanced or not checked.
Compounds:
- a globoside Gb4Cer (d18:1(4E)) (MNXM1104521; chebi:18259), C45H79N2O23*, charge 0, SMILES [*]C(=O)N[C@@H](CO[C@@H]1O[C@H](CO)[C@@H](O[C@@H]2O[C@H](CO)[C@H](O[C@H]3O[C@H](CO)[C@H](O)[C@H](O[C@@H]4O[C@H](CO)[C@H](O)[C@H](O)[C@H]4NC(C)=O)[C@H]3O)[C@H](O)[C@H]2O)[C@H](O)[C@H]1O)[C@H](O)/C=C/CCCCCCCCCCCCC
- N-acetyl-alpha-D-galactosamine (MNXM1105934; chebi:40356), C8H15NO6, charge 0, SMILES CC(=O)N[C@@H]1[C@@H](O)[C@@H](O)[C@@H](CO)O[C@@H]1O
- IV3GalNAca-Gb4Cer (MNXM527582; seedM:cpd21578)
- H2O (WATER; mnx:WATER), H2O, charge 0, SMILES [H]O[H]

The same reaction in each source database:
- ModelSEED rxn39563: H2O + IV3GalNAca-Gb4Cer = N-Acetyl-D-chondrosamine + Globoside
